Regulated entity: Cilium_assembly
Type: phenotype
Organism: Homo sapiens
Identifier: SIGNOR-PH64

Curated causal relations that act on it:
AHI1 (Jouberin) up-regulates Cilium_assembly (phenotype) (indirect).
  Evidence (PMID 23532844; Homo sapiens, fibroblast): Mutations in AHI1 cause Joubert syndrome (JBTS), a neurodevelopmental ciliopathy, characterized by midbrain-hindbrain malformations and motor/cognitive deficits. Here, we show that primary cilia (PC) formation is decreased in fibroblasts from individuals with JBTS and AHI1 mutations.

CEP290 (Centrosomal protein of 290 kDa) up-regulates Cilium_assembly (phenotype) (indirect).
  Evidence (PMID 18694559; Homo sapiens): CEP290 cooperates with Rab8a to promote ciliogenesis and this function is antagonized by CP110

CPLANE1 (Ciliogenesis and planar polarity effector 1) up-regulates Cilium_assembly (phenotype) (indirect).
  Evidence (PMID 35740972; Homo sapiens): Some gene complexes, such as BBSome or CPLANE (ciliogenesis and planar polarity effector), have been linked to ciliogenesis. CPLANE complex is composed of INTU, FUZ and WDPCP, which bind to JBTS17 and RSG1 for cilia formation.

CPLANE2 (Ciliogenesis and planar polarity effector 2) up-regulates Cilium_assembly (phenotype) (indirect).
  Evidence (PMID 35740972; Homo sapiens): Some gene complexes, such as BBSome or CPLANE (ciliogenesis and planar polarity effector), have been linked to ciliogenesis. CPLANE complex is composed of INTU, FUZ and WDPCP, which bind to JBTS17 and RSG1 for cilia formation.

Cytoplasmic_Dynein (protein family: DYNC1I1, DYNLL1, DYNC1I2, DYNC1H1, DYNC2H1, DYNLRB2, DYNLL2, DYNLRB1, DYNC1LI1) up-regulates Cilium_assembly (phenotype) (indirect).
  Evidence (PMID 16440056): A second cytoplasmic dynein complex, cytoplasmic dynein 2, has a role in intraflagellar transport (IFT), a process required for ciliary/flagellar assembly

ITF complex (complex: TTC21B, WDR19, IFT43, IFT140, IFT122, WDR35) up-regulates Cilium_assembly (phenotype) (indirect).
  Evidence (PMID 22118932; Homo sapiens): The process of Intraflagellar Transport (IFT) is of central importance for both the assembly and maintenance of cilia, as it delivers building blocks from their site of synthesis in the cell body to the ciliary assembly site at the tip of the cilium.

KIF14 (Kinesin-like protein KIF14) up-regulates Cilium_assembly (phenotype) (indirect).
  Evidence (PMID 32348467; Homo sapiens): We show that RNAi depletion of KIF14 specifically leads to defects in ciliogenesis and basal body (BB) biogenesis, as its absence hampers the efficiency of primary cilium formation and the dynamics of primary cilium elongation, and disrupts the localization of the distal appendage proteins SCLT1 and FBF1 and components of the IFT-B complex.

RAB8A (Ras-related protein Rab-8A) up-regulates Cilium_assembly (phenotype) (indirect).
  Evidence (PMID 18694559; Homo sapiens): CEP290 cooperates with Rab8a to promote ciliogenesis and this function is antagonized by CP110

RFX2 (DNA-binding protein RFX2) up-regulates Cilium_assembly (phenotype) (indirect).
  Evidence (PMID 32725242; Mus musculus): RFX2 and RFX3 are key regulators of ependymal cell ciliogenesis in vitro and in vivo. We show here that RFX2 and RFX3 have both redundant and specific functions in the biogenesis of motile cilia on mouse ependymal cells, whereas RFX1 does not seem to play a key regulatory role in this process.

RFX3 (Transcription factor RFX3) up-regulates Cilium_assembly (phenotype) (indirect).
  Evidence (PMID 32725242; Mus musculus): RFX2 and RFX3 are key regulators of ependymal cell ciliogenesis in vitro and in vivo. We show here that RFX2 and RFX3 have both redundant and specific functions in the biogenesis of motile cilia on mouse ependymal cells, whereas RFX1 does not seem to play a key regulatory role in this process.

CNTRL (Centriolin) down-regulates Cilium_assembly (phenotype) (indirect).
  Evidence (PMID 18694559; Homo sapiens): CEP290 cooperates with Rab8a to promote ciliogenesis and this function is antagonized by CP110. CP110 in this complex is to keep CEP290 inactive in growing cells until cells are ready to undergo ciliogenesis as they transit into the quiescent state